Reaction: Phosphatidylinositol-3,4,5-trisphosphate (MNXM726370) [side 1] = Phosphatidylinositol-3,4,5-trisphosphate (MNXM726370) [side 2]
Mass and charge balanced. Transport between compartments.
Compounds:
- Phosphatidylinositol-3,4,5-trisphosphate (MNXM726370; seedM:cpd12802), C11H13O22P4*2, charge -7, SMILES [*]C(=O)OC[C@H](COP(=O)([O-])O[C@H]1[C@H](O)[C@@H](OP(=O)([O-])[O-])[C@H](OP(=O)([O-])[O-])[C@@H](OP(=O)([O-])[O-])[C@H]1O)OC([*])=O

The same reaction in each source database:
- ModelSEED: Phosphatidylinositol-3,4,5-trisphosphate [inside] = Phosphatidylinositol-3,4,5-trisphosphate [outside]

Names: TR_met300_c_m; TR_met300_c_p

Source identifiers: ModelSEED rxn32958, ModelSEED rxn32960
MetaNetX MNXR180244
